MNXR173911: trans-acenaphthene-1,2-diol dehydrogenase

Reaction: (+/-)-trans-Acenaphthene-1,2-diol (MNXM163611) + NADP(+) (MNXM5) = acenaphthene-1,2-dione (MNXM3892) + NADPH (MNXM738702)
Not balanced or not checked.
Compounds:
- (+/-)-trans-Acenaphthene-1,2-diol (MNXM163611; keggC:C04167), C12H10O2, charge 0, SMILES O[C@H]1C2=CC=CC3=CC=CC(=C32)[C@@H]1O
- NADP(+) (MNXM5; chebi:58349), C21H25N7O17P3, charge -3, SMILES NC(=O)C1=CC=C[N+]([C@@H]2O[C@H](COP(=O)([O-])OP(=O)([O-])OC[C@H]3O[C@@H](N4C=NC5=C4N=CN=C5N)[C@H](OP(=O)([O-])[O-])[C@@H]3O)[C@@H](O)[C@H]2O)=C1
- acenaphthene-1,2-dione (MNXM3892; chebi:15342), C12H6O2, charge 0, SMILES O=C1C(=O)C2=C3C(=CC=C2)C=CC=C13
- NADPH (MNXM738702; chebi:57783), C21H26N7O17P3, charge -4, SMILES NC(=O)C1=CN([C@@H]2O[C@H](COP(=O)([O-])OP(=O)([O-])OC[C@H]3O[C@@H](N4C=NC5=C4N=CN=C5N)[C@H](OP(=O)([O-])[O-])[C@@H]3O)[C@@H](O)[C@H]2O)C=CC1
EC numbers: 1.10.1.1 (trans-acenaphthene-1,2-diol dehydrogenase)

The same reaction in each source database:
- ModelSEED rxn16997 (trans-acenaphthene-1,2-diol dehydrogenase; ((+/-))-trans-acenaphthene-1,2-diol:NADP+ oxidoreductase; 1.10.1.1-RXN.c; trans-1,2-acenaphthenediol dehydrogenase): NADP + (+/-)-trans-Acenaphthene-1,2-diol = NADPH + 3 H+ + Acenaphthoquinone
